Organism: Aliivibrio fischeri (strain MJ11) (Vibrio fischeri)

Member: Cyclic pyranopterin monophosphate synthase, gene moaC (VFMJ11_0982), UniProt B5FCP1, EC 4.6.1.17
  (8S)-3',8-cyclo-7,8-dihydroguanosine 5'-triphosphate = cyclic pyranopterin phosphate + diphosphate [RHEA:49580]
  Evidence for the pathway: by sequence model

Pathway: molybdopterin biosynthesis (cofactor biosynthesis) in Aliivibrio fischeri (strain MJ11) (Vibrio fischeri).
